Ligand: Krtap4-7
Organism: Mus musculus

Receptors in cell-cell communication lists:
Aqp1 (Aquaporin-1): listed by Baccin 2020; other ligand; curators' verdict: not expressed; PMID 16189514
Catsper1 (Cation channel sperm-associated protein 1): listed by Baccin 2020; other ligand; curators' verdict: not expressed; PMID 16189514
Cldn2 (Claudin-2): listed by Baccin 2020; other ligand; curators' verdict: not expressed; PMID 16189514
Cntfr (Ciliary neurotrophic factor receptor subunit alpha): listed by Baccin 2020; other ligand; curators' verdict: not expressed; PMID 16189514
Lingo1 (Leucine-rich repeat and immunoglobulin-like domain-containing nogo receptor-interacting protein 1): listed by Baccin 2020; other ligand; curators' verdict: not expressed; PMID 16189514
Pdgfrb (Platelet-derived growth factor receptor beta): listed by Baccin 2020; other ligand; curators' verdict: not expressed; PMID 16189514
Plscr4 (Phospholipid scramblase 4): listed by Baccin 2020; other ligand; curators' verdict: not expressed; PMID 16189514